# DNA polymerase delta subunit 4
KEGG ortholog K03505
Symbol: POLD4

[Pathways]
* DNA replication (map03030)
* Base excision repair (map03410)
* Nucleotide excision repair (map03420)
* Mismatch repair (map03430)
* Homologous recombination (map03440)

[Functional classification]
* KEGG Orthology (KO) > Brite Hierarchies > Protein families: genetic information processing > DNA replication proteins
* KEGG Orthology (KO) > Brite Hierarchies > Protein families: genetic information processing > DNA repair and recombination proteins
* DNA replication proteins > Eukaryotic type > DNA Replication Elongation Factors > DNA polymerase delta complex
* DNA repair and recombination proteins > Eukaryotic type > SSBR (single strand breaks repair) > BER (base exicision repair) > Long Patch-BER factors > DNA polymerase delta complex
* DNA repair and recombination proteins > Eukaryotic type > SSBR (single strand breaks repair) > MMR (mismatch excision repair) > DNA polymerase delta complex

[Genes in model organisms]
* Homo sapiens (human): POLD4
* Mus musculus (house mouse): Pold4
* Arabidopsis thaliana (thale cress): POLD4
* Rattus norvegicus (rat): Pold4
* Danio rerio (zebrafish): pold4
* Schizosaccharomyces pombe (fission yeast): cdm1
* Oryza sativa japonica (Japanese rice): 112936215, 4344737, P0669G04.6

[References]
* Li H et al. Functional roles of p12, the fourth subunit of human DNA polymerase delta. J Biol Chem 281:14748-55 (2006) PMID:16510448 [H.sapiens]
